CTP biosynthesis via de novo pathway in Mycoplasma mycoides subsp. mycoides SC (strain CCUG 32753 / NCTC 10114 / PG1)

Class: Pyrimidine metabolism

Sub-pathway: CTP from UDP
Step 2 of 2: CTP synthase, gene pyrG (MSC_0134), UniProt Q6MUA3, EC 6.3.4.2
  UTP + L-glutamine + ATP + H2O = CTP + L-glutamate + ADP + phosphate + 2 H(+) [RHEA:26426]
  L-glutamine + H2O = L-glutamate + NH4(+) [RHEA:15889]
  UTP + NH4(+) + ATP = CTP + ADP + phosphate + 2 H(+) [RHEA:16597]
  Regulation: Allosterically activated by GTP, when glutamine is the substrate; GTP has no effect on the reaction when ammonia is the substrate. The allosteric effector GTP functions by stabilizing the protein conformation that binds the tetrahedral intermediate(s) formed during glutamine hydrolysis. Inhibited by the product CTP, via allosteric rather than competitive inhibition.
  Evidence for the pathway: by sequence model
